deoxyhypusine synthase (EC 2.5.1.46): catalytic mechanism

Deoxyhypusine is a highly rare posttranslational modification that occurs in eukaryotes where the it is vital for the formation of the initiation factor eIF5A. The enzyme carrying the reaction out is deoxyhypusine synthase which is able to transfer a butylamine moiety from spermidine to a lysine in eIF5A, using NAD as a cofactor. Since active eIF5A is required for tumour cell proliferation, design of inhibitors for this enzyme could prove useful in the treatment of certain cancers. The high specificity of the enzyme is also of interest, because the only incidence of this modification in eukaryotic proteins appears to be in this particular case.
Reference protein: Deoxyhypusine synthase, DHPS (P49366) of Homo sapiens (Human)
Reaction: L-lysinium residue (CHEBI:29969) + spermidine(3+) (CHEBI:57834) => trimethylenediaminium (CHEBI:57484) + deoxyhypusine(2+) residue (CHEBI:82657)

Catalytic residues:
- Lys329 (Lys329 in PDB 1roz chain A, CATH 3.40.910.10): covalently attached, electron pair acceptor, electron pair donor, nucleofuge, nucleophile, proton acceptor, proton donor
- His288 (His288 in PDB 1roz chain A, CATH 3.40.910.10): proton acceptor, proton donor
- Glu137 (Glu137 in PDB 1roz chain B, CATH 3.40.910.10): electrostatic stabiliser

Mechanism proposal 1 (rating 3 of 3): The enzymatic reaction proceeds in four steps. First, hydride transfer from spermidine to NAD with concomitant deprotonation by His 288 leads to the dehydration of spermidine to dehydrospermidine. The dehydrospermidine is thus activated to act as an electrophile; nucleophilic attack from lys 239 transfers the butylimine moiety to the enzyme forming an imine-enzyme intermediate, releasing diaminopropane. The lysine residue from eIF5A to be modified then attacks as a nucleophile, resulting in the formation of eIF5A imine intermediate and regenerating the catalytic lysine residue. Finally, the imine is converted to the butylamine moiety to form deoxyhypusine and NAD. Hydride transfer to and from NAD is assisted by Glu 157 which activates C4 of the NAD through electrostatic interactions.
Step 1. Spermidine transfers a hydride to NAD with concomitant deprotonation by His 288 leads to the dehydration of spermidine to dehydrospermidine.
Step 2. Lys329 nucleophilically attacks the carbon the C=N bond which will then accept a proton from Lys329 on the nitrogen of the double bond.
Step 3. The secondary amine that results from the initial attack initiates an elimination of diaminopropane and produces an imine-enzyme intermediate. Deprotonation of Lys329 by water is inferred.
Step 4. The lysine residue from eIF5A to be modified then attacks as a nucleophile on the carbon of the C=N bond. The double bond will then accept a proton from the eIF5A lysine.
Step 5. The secondary amine produced initiates an elimination which releases Lys329 which when released will accept a proton from the substrate nitrogen.
Step 6. NADH eliminates a hydride form its C4 position to the carbon of the C=N bond of the intermediate resulting in the concomitant protonation of the nitrogen of the C=N bond by His288 producing the final product.
Chemical components: bimolecular nucleophilic addition, enzyme-substrate complex formation, intermediate terminated, native state of cofactor regenerated, native state of enzyme regenerated, overall product formed, hydride transfer, enzyme-substrate complex cleavage, unimolecular elimination by the conjugate base, intermediate collapse, cofactor used, overall reactant used, intermediate formation, proton transfer
References: Deoxyhypusine Synthase Generates and Uses Bound NADH in a Transient Hydride Transfer Mechanism (PMID:10734052); A New Crystal Structure of Deoxyhypusine Synthase Reveals the Configuration of the Active Enzyme and of an Enzyme{middle dot}NAD{middle dot}Inhibitor Ternary Complex (PMID:15100216); The post-translational synthesis of a polyamine-derived amino acid, hypusine, in the eukaryotic translation initiation factor 5A (eIF5A). (PMID:16452303)
